ZNF608: pathway-derived functional interactions
Reactome functional interaction network. Organism: Homo sapiens.

- ZNF608 is acted on by [expression control] EP300.